The l-arginine–nitric oxide pathway
Nitric oxide and bone. Rob J van'T Hof, et al. Immunology. 2001 Jul;103(3):255-261. PMC1783253, F2

The l-arginine–nitric oxide pathway. NO is synthesized from l-arginine and molecular oxygen by the NOS group of enzymes. In inflammation, cytokines such as IL-1 and TNF are upregulated. The cytokines induce expression of the inducible NOS (iNOS) gene, leading to synthesis of the iNOS enzyme, which produces nitric oxide (NO) from l-arginine. NO can also be produced by pharmacological NO donors such as SNAP. NO is a very reactive molecule and rapidly reacts with oxygen to form nitrite and nitrate.
